csrp1a (ZFIN:ZDB-GENE-030909-4)
Organism: Danio rerio
Type: Gene Ontology causal activity model

Annotated activities:
- csrp1a acts causally upstream of or within JNK cascade [mutant phenotype: PMID 17592114]
- csrp1a acts causally upstream of or within Wnt signaling pathway [mutant phenotype: PMID 17592114]
- csrp1a acts causally upstream of or within heart morphogenesis [mutant phenotype: PMID 17592114]
- csrp1a acts causally upstream of or within convergent extension involved in gastrulation [mutant phenotype: PMID 17592114]
- csrp1a acts causally upstream of or within cell migration involved in gastrulation [mutant phenotype: PMID 17592114]
- csrp1a acts causally upstream of or within neuron projection regeneration [mutant phenotype: PMID 22288476]